ModelSEED biochemistry: compounds

alpha-Ionone (cpd09059): formula C13H20O, charge 0, mass 192.0; SMILES CC(=O)/C=C/C1=C(C)CCCC1(C)C; InChIKey PSQYTAPXSHCGMF-BQYQJAHWSA-N; KEGG C12286
alpha-Amylcinnamaldehyde (cpd09061): formula C14H18O, charge 0, mass 202.0; SMILES CCCCC/C(C=O)=C/c1ccccc1; InChIKey HMKKIXGYKWDQSV-KAMYIIQDSA-N; synonyms alpha-Pentylcinnamaldehyde; KEGG C12288
Isoamyl isovalerate (cpd09062): formula C10H20O2, charge 0, mass 172.0; SMILES CC(C)CCOC(=O)CC(C)C; InChIKey XINCECQTMHSORG-UHFFFAOYSA-N; KEGG C12289
Ethyl isovalerate (cpd09063): formula C7H14O2, charge 0, mass 130.0; SMILES CCOC(=O)CC(C)C; InChIKey PPXUHEORWJQRHJ-UHFFFAOYSA-N; KEGG C12290
Isoamyl formate (cpd09065): formula C6H12O2, charge 0, mass 116.0; SMILES CC(C)CCOC=O; InChIKey XKYICAQFSCFURC-UHFFFAOYSA-N; KEGG C12293
Geranyl formate (cpd09066): formula C11H18O2, charge 0, mass 182.0; SMILES CC(C)=CCC/C(C)=C/COC=O; InChIKey FQMZVFJYMPNUCT-YRNVUSSQSA-N; KEGG C12294
Citronellyl formate (cpd09067): formula C11H20O2, charge 0, mass 184.0; SMILES CC(C)=CCCC(C)CCOC=O; InChIKey DZNVIZQPWLDQHI-UHFFFAOYSA-N; KEGG C12295
Cyclohexyl acetate (cpd09069): formula C8H14O2, charge 0, mass 142.0; SMILES CC(=O)OC1CCCCC1; InChIKey YYLLIJHXUHJATK-UHFFFAOYSA-N; KEGG C12297
Citronellyl acetate (cpd09070): formula C12H22O2, charge 0, mass 198.0; SMILES CC(=O)OCCC(C)CCC=C(C)C; InChIKey JOZKFWLRHCDGJA-UHFFFAOYSA-N; synonyms 3,7-Dimethyl-6-octen-1-yl acetate; KEGG C12298
Cinnamyl acetate (cpd09071): formula C11H12O2, charge 0, mass 176.0; SMILES CC(=O)OC/C=C/c1ccccc1; InChIKey WJSDHUCWMSHDCR-VMPITWQZSA-N; synonyms (2E)-3-phenyl-2-propen-1-yl acetate; (2E)-3-phenyl-2-propenyl acetate; (2E)-3-phenylprop-2-en-1-yl acetate; (E)-cinnamyl acetate; 3-Phenyl-2-propenyl acetate; KEGG C12299; MetaCyc CPD-15316; ChEBI 156069; reaction: Acetyl-CoA + Styrylcarbinol <=> CoA + Cinnamyl acetate (rxn40266)
alpha-Terpinyl acetate (cpd09072): formula C12H20O2, charge 0, mass 196.0; SMILES CC(=O)OC(C)(C)C1CC=C(C)CC1; InChIKey IGODOXYLBBXFDW-UHFFFAOYSA-N; synonyms p-Menth-1-en-8-yl acetate; KEGG C12300
beta-Terpinyl acetate (cpd09073): formula C12H20O2, charge 0, mass 196.0; SMILES C=C(C)C1CCC(C)(OC(C)=O)CC1; InChIKey URVNHQCLMBMWIW-UHFFFAOYSA-N; synonyms Cyclohexanol, 1-methyl-4-(1-methylethenyl)-, 1-acetate; KEGG C12301
gamma-Terpinyl acetate (cpd09074): formula C12H20O2, charge 0, mass 196.0; SMILES CC(=O)OC1(C)CCC(=C(C)C)CC1; InChIKey ZKKBZSOYCMSYRW-UHFFFAOYSA-N; synonyms Cyclohexanol, 1-methyl-4-(1-methylethylidene)-, 1-acetate; p-Menth-4-en-1-yl acetate; KEGG C12302
Butyl acetate (cpd09076): formula C6H12O2, charge 0, mass 116.0; SMILES CCCCOC(C)=O; InChIKey DKPFZGUDAPQIHT-UHFFFAOYSA-N; synonyms 1-acetoxybutane; 1-butyl acetate; Butylacetat; Butylazetat; CH3COO(CH2)3CH3; Essigsaeure-n-butylester; Essigsaeurebutylester; acetate de butyle; KEGG C12304; MetaCyc CPD-13346; ChEBI 31328; reaction: Acetyl-CoA + n-Butanol <=> CoA + Butyl acetate (rxn22822)
Allyl cyclohexylpropionate (cpd09078): formula C12H20O2, charge 0, mass 196.0; SMILES C=CCOC(=O)CCC1CCCCC1; InChIKey TWXUTZNBHUWMKJ-UHFFFAOYSA-N; synonyms 2-Propenyl 3-cyclohexylpropanoate; KEGG C12306
Esmeraldin A (cpd09081): formula C30H19N4O5R, charge -2, mass 516.0; SMILES *OC(C)c1cccc2nc3c(C(=O)[O-])cc4c(c3nc12)C(C)c1cccc2c1N4c1cccc(C(=O)[O-])c1N2; KEGG C12309
Esmeraldin B (cpd09082): formula C38H26N4O7, charge -2, mass 650.0; SMILES Cc1cccc(O)c1C(=O)OC(C)c1cccc2nc3c(C(=O)[O-])cc4c(c3nc12)C(C)c1cccc2c1N4c1cccc(C(=O)[O-])c1N2; InChIKey UFEIYIBAKOKKBK-UHFFFAOYSA-L; KEGG C12310
Saphenamycin (cpd09083): formula C23H17N2O5, charge -1, mass 401.0; SMILES Cc1cccc(O)c1C(=O)OC(C)c1cccc2nc3c(C(=O)[O-])cccc3nc12; InChIKey AXHGAUSFRHOIGV-UHFFFAOYSA-M; KEGG C12311
cis-Cyclohexane-1,2-diol (cpd09085): formula C6H12O2, charge 0, mass 116.0; SMILES O[C@@H]1CCCC[C@@H]1O; InChIKey PFURGBBHAOXLIO-OLQVQODUSA-N; synonyms cis-1,2-Cyclohexanediol; KEGG C12313; reaction: NAD + cis-Cyclohexane-1,2-diol <=> NADH + H+ + 2-Hydroxycyclohexan-1-one (rxn04471)
1-Oxa-2-oxo-3-hydroxycycloheptane (cpd09086): formula C6H10O3, charge 0, mass 130.0; SMILES O=C1OCCCCC1O; InChIKey HUFRMAUWIZDZIJ-UHFFFAOYSA-N; KEGG C12314; reaction: NADPH + O2 + H+ + 2-Hydroxycyclohexan-1-one => H2O + NADP + 1-Oxa-2-oxo-3-hydroxycycloheptane (rxn04472)
D-Allothreonine (cpd09088): formula C4H9NO3, charge 0, mass 119.0; SMILES C[C@@H](O)[C@@H]([NH3+])C(=O)[O-]; InChIKey AYFVYJQAPQTCCC-PWNYCUMCSA-N; synonyms (2R,3R)-2-azaniumyl-3-hydroxybutanoate; D-allo-Threonine; KEGG C12317; MetaCyc CPD-10303; ChEBI 58645; reaction: D-Allothreonine <=> Glycine + Acetaldehyde (rxn11730)
Scoulerine (cpd09097): formula C19H21NO4, charge 0, mass 327.0; SMILES COc1cc2c(cc1O)C1Cc3ccc(OC)c(O)c3CN1CC2; InChIKey KNWVMRVOBAFFMH-UHFFFAOYSA-N; synonyms (R,S)-Scoulerine; KEGG C12326
Laudanosoline (cpd09098): formula C17H20NO4, charge 1, mass 301.0; SMILES C[NH+]1CCc2cc(O)c(O)cc2C1Cc1ccc(O)c(O)c1; InChIKey VHRSWCTVFBWHKE-UHFFFAOYSA-O; synonyms (R,S)-Laudanosoline; N-methylnorlaudanosoline; N-methylntetrahydropapaveroline; KEGG C12327; MetaCyc CPD-21757
Reticuline (cpd09099): formula C19H24NO4, charge 1, mass 329.0; SMILES COc1ccc(CC2c3cc(O)c(OC)cc3CC[NH+]2C)cc1O; InChIKey BHLYRWXGMIUIHG-UHFFFAOYSA-O; synonyms (R,S)-Reticuline; KEGG C12328
Norreticuline (cpd09100): formula C18H22NO4, charge 1, mass 315.0; SMILES COc1ccc(CC2[NH2+]CCc3cc(OC)c(O)cc32)cc1O; InChIKey FVEMXQCEJGGXJB-UHFFFAOYSA-O; synonyms (R,S)-Norreticuline; KEGG C12329; MetaCyc CPD-21759
2,3,9,10-Tetrahydroxyberbine (cpd09101): formula C17H17NO4, charge 0, mass 299.0; SMILES Oc1cc2c(cc1O)C1Cc3ccc(O)c(O)c3CN1CC2; InChIKey TVKAUFJQMRSZFH-UHFFFAOYSA-N; KEGG C12330
2,3,9,10-Tetrahydroxyberberine (cpd09102): formula C17H13NO4, charge 0, mass 296.0; SMILES [O-]c1c(O)ccc2cc3[n+](cc12)CCc1cc(O)c(O)cc1-3; InChIKey DAHMYCXNJSCLGA-UHFFFAOYSA-N; KEGG C12331
Militarinone D (cpd09103): formula C26H30NO4, charge -1, mass 420.0; SMILES CC[C@@H](C)C[C@@H](C)/C=C(C)/C=C/C=C/C(=O)c1c(O)[n-]cc(-c2ccc(O)cc2)c1=O; InChIKey KEIKPMFLHUVHRZ-YNFQZBBQSA-M; KEGG C12332
Militarinone A (cpd09104): formula C26H36NO6, charge -1, mass 458.0; SMILES CC[C@@H](C)C[C@@H](C)/C=C(C)/C=C/C=C/C(=O)c1c(O)c([C@]2(O)CC[C@@H](O)CC2)cn([O-])c1=O; InChIKey QQRXJJYMLPMZPS-FOBKFMRFSA-N; KEGG C12333
Militarinone B (cpd09105): formula C26H32NO5, charge -1, mass 438.0; SMILES CC[C@@H](C)C[C@@H](C)/C=C(C)/C=C/C=C/C([O-])=C1\C(=O)NC(C(O)c2ccc(O)cc2)C1=O; InChIKey NKHVQSJVSMTQID-YNUTZCEOSA-M; KEGG C12334
Militarinone C (cpd09106): formula C26H32NO4, charge -1, mass 422.0; SMILES CC[C@@H](C)C[C@@H](C)/C=C(C)/C=C/C=C/C([O-])=C1\C(=O)NC(Cc2ccc(O)cc2)C1=O; InChIKey OHRSQSHXRITGEV-WNHHMECXSA-M; KEGG C12335
Dioncophylline A (cpd09107): formula C24H28NO3, charge 1, mass 377.0; SMILES COc1cccc2c(-c3ccc4c(c3O)[C@@H](C)[NH2+][C@H](C)C4)c(C)cc(OC)c12; InChIKey MXIZZLBQRBAZEX-HUUCEWRRSA-O; KEGG C12336
Dioncophylline C (cpd09108): formula C23H26NO3, charge 1, mass 363.0; SMILES COc1cc(C)c(-c2ccc(O)c3c2C[C@@H](C)[NH2+][C@@H]3C)c2cccc(O)c12; InChIKey NALOMJPIDNQZKW-ZIAGYGMSSA-O; KEGG C12337
Korupensamine A (cpd09109): formula C23H26NO4, charge 1, mass 379.0; SMILES COc1cc(C)cc2c(-c3c(O)cc(O)c4c3C[C@@H](C)[NH2+][C@@H]4C)ccc(O)c12; InChIKey JOXWHCNNDTWJPX-CHWSQXEVSA-O; KEGG C12338
Triphyopeltine (cpd09110): formula C23H26NO4, charge 1, mass 379.0; SMILES COc1cc(CO)c(-c2ccc3c(c2O)[C@@H](C)[NH2+][C@H](C)C3)c2cccc(O)c12; InChIKey ZQSUAGVTKAZDJV-CHWSQXEVSA-O; synonyms Dioncopeltine A; KEGG C12339
Ancistrotectorine (cpd09111): formula C26H32NO4, charge 1, mass 421.0; SMILES COc1cc2c(c(OC)c1-c1c(C)cc3cccc(OC)c3c1O)[C@@H](C)[NH+](C)[C@@H](C)C2; InChIKey BHQAJMGEYYHIGV-JKSUJKDBSA-O; KEGG C12340
Dioncophyllinol B (cpd09112): formula C23H26NO4, charge 1, mass 379.0; SMILES COc1cc(C)cc2ccc(-c3ccc4c(c3O)[C@@H](C)[NH2+][C@H](C)[C@@H]4O)c(O)c12; InChIKey NNCITNDNYQWFCU-ZNLKAECVSA-O; KEGG C12341
Ancistrobrevine A (cpd09113): formula C27H34NO4, charge 1, mass 435.0; SMILES COc1cc2c(c(OC)c1-c1ccc(OC)c3c(OC)cc(C)cc13)[C@@H](C)[NH+](C)[C@@H](C)C2; InChIKey PMARDQMILVWQBL-DLBZAZTESA-O; KEGG C12342
Isoshinanolone (cpd09114): formula C11H12O3, charge 0, mass 192.0; SMILES C[C@@H]1CC(=O)c2c(O)cccc2[C@@H]1O; InChIKey YUPNHTWYVBHLMG-KSBSHMNSSA-N; KEGG C12343
1,3-Dimethyl-6,8-isoquinolinediol (cpd09116): formula C11H11NO2, charge 0, mass 190.0; SMILES Cc1cc2cc(O)cc([O-])c2c(C)[nH+]1; InChIKey NFCOBHKSUZDTLE-UHFFFAOYSA-N; KEGG C12345
1,3-Dimethyl-8-isoquinolinol (cpd09117): formula C11H12NO, charge 1, mass 174.0; SMILES Cc1cc2cccc(O)c2c(C)[nH+]1; InChIKey VURVLXBBBLUBSZ-UHFFFAOYSA-O; KEGG C12346
Tetracenomycin F1 methylester (cpd09126): formula C21H15O7, charge -1, mass 380.0; SMILES COC(=O)c1c(O)cc2cc3cc4cc(O)cc(O)c4c([O-])c3c(O)c2c1C; InChIKey UKVBBDXFDZBXEA-UHFFFAOYSA-M; KEGG C12373; reaction: Tetracenomycin F1 <=> Tetracenomycin F1 methylester (rxn04538)
Tetracenomycin D3 methylester (cpd09128): formula C21H14O8, charge 0, mass 394.0; SMILES COC(=O)c1c(O)cc2cc3c(c(O)c2c1C)C(=O)c1c(O)cc(O)cc1C3=O; InChIKey RQYUIUSZANHVJK-UHFFFAOYSA-N; KEGG C12375; reaction: Tetracenomycin D3 <=> Tetracenomycin D3 methylester (rxn04541)
Tetracenomycin X (cpd09133): formula C24H22O11, charge 0, mass 484.0; SMILES COC(=O)c1c(OC)cc2cc3c(c(O)c2c1C)C(=O)[C@]1(OC)C(=O)C=C(OC)[C@@H](O)[C@]1(O)C3=O; InChIKey QSPIPUXWSNFXCK-AGILITTLSA-N; KEGG C12380; MetaCyc CPD-16685; reaction: Tetracenomycin A2 => Tetracenomycin X (rxn04546)
4-Demethylpremithramycinone (cpd09135): formula C20H15O9, charge -1, mass 399.0; SMILES CC(=O)C1=C([O-])[C@@H](O)[C@@H]2Cc3cc4cc(O)cc(O)c4c(O)c3C(=O)[C@]2(O)C1=O; InChIKey PVBMPOWPNVAEKO-KAFSRPFYSA-M; KEGG C12382; reaction: S-Adenosyl-L-methionine + 4-Demethylpremithramycinone <=> S-Adenosyl-homocysteine + H+ + Premithramycinone (rxn04547)
Mithramycin (cpd09142): formula C52H76O24, charge 0, mass 1084.0; reaction: Premithramycin B <=> Mithramycin (rxn04553)
104-1 (cpd09156): formula C25H24O9, charge 0, mass 468.0; SMILES C[C@H]1O[C@@H](c2ccc3c(c2O)C(=O)c2c(O)cc4c(c2C3=O)C(=O)C[C@](C)(O)C4)C[C@@H](O)[C@@H]1O; InChIKey RPINDSDUVXDEGE-WUZSHGJPSA-N; KEGG C12403; reaction: Tetrangomycin => 104-1 (rxn04492)
Dihydro-NAME (cpd09170): formula C21H18O8, charge 0, mass 398.0; SMILES COC(=O)Cc1cc2c(c(O)c1C(=O)CC(C)O)C(=O)c1c(O)cccc1C2=O; InChIKey PUVXBJLNMVCYJW-UHFFFAOYSA-N; synonyms Dihydro-nogalonic acid methyl ester; KEGG C12418; reaction: 2 H+ + NAME <=> Dihydro-NAME (rxn07142)
Pseudoecgonyl-CoA (cpd09201): formula C30H46N8O18P3S, charge -3, mass 931.0; SMILES C[NH+]1C2CCC1[C@H](C(=O)SCCNC(=O)CCNC(=O)[C@H](O)C(C)(C)COP(=O)([O-])OP(=O)([O-])OC[C@H]1O[C@@H](n3cnc4c(N)ncnc43)[C@H](O)[C@@H]1OP(=O)([O-])[O-])[C@@H](O)C2; InChIKey LWFFRRDSDGEAQK-ZSCOKQQMSA-K; KEGG C12450; BiGG pecgoncoa; reaction: AMP + Pseudoecgonyl-CoA => ATP + CoA + Pseudoecgonine (rxn04562)
Fridamycin E (cpd09202): formula C19H15O7, charge -1, mass 355.0; SMILES CC(O)(CC(=O)[O-])Cc1ccc2c(c1O)C(=O)c1cccc(O)c1C2=O; InChIKey MVEDBMGRQONWSQ-LJQANCHMSA-M; KEGG C12451; reaction: 2-Decarboxytetrangomycin <=> Fridamycin E (rxn04554)
Butenafine hydrochloride (cpd09227): formula C23H28ClN, charge 0, mass 317.0; SMILES C[NH+](Cc1ccc(C(C)(C)C)cc1)Cc1cccc2ccccc12.[Cl-]; InChIKey LJBSAUIFGPSHCN-UHFFFAOYSA-N; KEGG C12490
Nateglinide (cpd09230): formula C19H26NO3, charge -1, mass 316.0; SMILES CC(C)[C@H]1CC[C@H](C(=O)N[C@H](Cc2ccccc2)C(=O)[O-])CC1; InChIKey OELFLUMRDSZNSF-BRWVUGGUSA-M; KEGG C12508
Eplerenone (cpd09231): formula C24H30O6, charge 0, mass 414.0; SMILES COC(=O)[C@@H]1C=C2CC(=O)CC[C@]2(C)[C@@]23O[C@@H]2C[C@@]2(C)[C@@H](CC[C@@]24CCC(=O)O4)[C@H]13; InChIKey FGDFBDMCHJUKLV-VWBFHTRKSA-N; KEGG C12512
Pyriditol (cpd09232): formula C16H20N2O4S2, charge 0, mass 368.0; synonyms Pyrithioxine dihydrochloride; Pyrithioxine hydrochloride
Tazarotene (cpd09235): formula C21H21NO2S, charge 0, mass 351.0; SMILES CCOC(=O)c1ccc(C#Cc2ccc3c(c2)C(C)(C)CCS3)nc1; InChIKey OGQICQVSFDPSEI-UHFFFAOYSA-N; KEGG C12531
Sulfamonomethoxine (cpd09236): formula C11H12N4O3S, charge 0, mass 280.0; SMILES COc1cc(NS(=O)(=O)c2ccc(N)cc2)ncn1; InChIKey WMPXPUYPYQKQCX-UHFFFAOYSA-N; KEGG C12540; MetaCyc CPD-21033